Reaction: 1-hexadecyl-2-[(4Z,7Z,10Z,13Z,16Z,19Z)-docosahexaenoyl]-sn-glycero-3-phosphocholine (MNXM116925) + H2O (WATER) = H(+) (MNXM1) + 1-O-hexadecyl-sn-glycero-3-phosphocholine (MNXM60417) + (4Z,7Z,10Z,13Z,16Z,19Z)-docosahexaenoate (MNXM7161)
Mass and charge balanced.

The same reaction in each source database:
- MetaCyc: PC ae (16:0/22:6) + H2O => 1-O-hexdecanoyl-sn-glycero-3-phosphocholine + (4Z,7Z,10Z,13Z,16Z,19Z)-docosahexaenoate + H+

Names: phospholipase A2
EC numbers: 3.1.1.4 (phospholipase A2)
Source identifiers: MetaCyc RXN-23575
MetaNetX MNXR200133
